A mathematical model

Compartments: blood (size 1)

Species
- L-Methionine: symbol met__L_e; initial 1
- Fumarate: symbol fum_e; initial 1
- Lnlc c: symbol lnlc_e; initial 1
- Riboflavin: symbol ribflv_e; initial 1
- 3',5'-Cyclic GMP: symbol M_35cgmp_e; initial 1
- Choline: symbol chol_e; initial 1
- Glycerol: symbol glyc_e; initial 1
- Mepi c: symbol mepi_e; initial 1
- Thiamin monophosphate: symbol thmmp_e; initial 1
- Sodium: symbol na1_e; initial 1
- Chloride: symbol cl_e; initial 1
- Inosine: symbol ins_e; initial 1
- Urea: symbol urea_e; initial 1
- Fe2+: symbol fe2_e; initial 1
- Octadecenoate (n-C18:1): symbol ocdcea_e; initial 1
- Putrescine: symbol ptrc_e; initial 1
- Calcium: symbol ca2_e; initial 1
- 5 L Glutamyl L alanine C8H13N2O5: symbol gluala_e; initial 1
- L-Phenylalanine: symbol phe__L_e; initial 1
- Spermine C10H30N4: symbol sprm_e; initial 1
- 5-Amino-4-oxopentanoate: symbol M_5aop_e; initial 1
- 3moxtyr c: symbol M_3moxtyr_e; initial 1
- N-Acetylneuraminate: symbol acnam_e; initial 1
- Pyridoxamine: symbol pydam_e; initial 1
- Bicarbonate: symbol hco3_e; initial 1
- H2O: symbol h2o_e; initial 1
- L-Alanine: symbol ala__L_e; initial 1
- Dopamine: symbol dopa_e; initial 1
- L-Glutamine: symbol gln__L_e; initial 1
- CAMP: symbol camp_e; initial 1
- Dhdascb c: symbol dhdascb_e; initial 1
- Oxidized glutathione: symbol gthox_e; initial 1
- L-Ascorbate: symbol ascb__L_e; initial 1
- LeuktrA4 c: symbol leuktrA4_e; initial 1
- L-Cysteine: symbol cys__L_e; initial 1
- Pyruvate: symbol pyr_e; initial 1
- Pyridoxine: symbol pydxn_e; initial 1
- Carbon monoxide: symbol co_e; initial 1
- H+: symbol h_e; initial 1
- Orotate: symbol orot_e; initial 1
- Acetaldehyde: symbol acald_e; initial 1
- Adenine: symbol ade_e; initial 1
- 4pyrdx c: symbol M_4pyrdx_e; initial 1
- L-Arginine: symbol arg__L_e; initial 1
- Ethanolamine: symbol etha_e; initial 1
- Adrnl c: symbol adrnl_e; initial 1
- L-Homocysteine: symbol hcys__L_e; initial 1
- Nrpphr c: symbol nrpphr_e; initial 1
- Bilglcur c: symbol bilglcur_e; initial 1
- Phosphate: symbol pi_e; initial 1
- LeuktrB4 c: symbol leuktrB4_e; initial 1
- D-Mannose: symbol man_e; initial 1
- D-Glucose: symbol glc__D_e; initial 1
- Uridine: symbol uri_e; initial 1
- D-Glucosamine: symbol gam_e; initial 1
- Ammonium: symbol nh4_e; initial 1
- D-Fructose: symbol fru_e; initial 1
- Thiamin: symbol thm_e; initial 1
- Normete  L c: symbol normete__L_e; initial 1
- Hypoxanthine: symbol hxan_e; initial 1
- Adenosine: symbol adn_e; initial 1
- Hydrogen peroxide: symbol h2o2_e; initial 1
- D-Galactose: symbol gal_e; initial 1
- L-Malate: symbol mal__L_e; initial 1
- Potassium: symbol k_e; initial 1
- Hexadecanoate (n-C16:0): symbol hdca_e; initial 1
- Nicotinate: symbol nac_e; initial 1
- Acetate: symbol ac_e; initial 1
- Nicotinamide: symbol ncam_e; initial 1
- D-Lactate: symbol lac__D_e; initial 1
- CO2: symbol co2_e; initial 1
- Glycine: symbol gly_e; initial 1
- Pyridoxal: symbol pydx_e; initial 1
- Spermidine: symbol spmd_e; initial 1
- L-Lactate: symbol lac__L_e; initial 1
- O2: symbol o2_e; initial 1
- dummy_S: initial 0

Reactions
1. EX_met__L_e: (nothing) => dummy_S
   rate = 0
2. EX_fum_e: (nothing) => dummy_S
   rate = 0
3. EX_lnlc_e: (nothing) => dummy_S
   rate = 0
4. EX_ribflv_e: (nothing) => dummy_S
   rate = 0
5. EX_M_35cgmp_e: (nothing) => dummy_S
   rate = 0
6. EX_chol_e: (nothing) => dummy_S
   rate = 0
7. EX_glyc_e: (nothing) => dummy_S
   rate = 0
8. EX_mepi_e: (nothing) => dummy_S
   rate = 0
9. EX_thmmp_e: (nothing) => dummy_S
   rate = 0
10. EX_na1_e: (nothing) => dummy_S
   rate = 0
11. EX_cl_e: (nothing) => dummy_S
   rate = 0
12. EX_ins_e: (nothing) => dummy_S
   rate = 0
13. EX_urea_e: (nothing) => dummy_S
   rate = 0
14. EX_fe2_e: (nothing) => dummy_S
   rate = 0
15. EX_ocdcea_e: (nothing) => dummy_S
   rate = 0
16. EX_ptrc_e: (nothing) => dummy_S
   rate = 0
17. EX_ca2_e: (nothing) => dummy_S
   rate = 0
18. EX_gluala_e: (nothing) => dummy_S
   rate = 0
19. EX_phe__L_e: (nothing) => dummy_S
   rate = 0
20. EX_sprm_e: (nothing) => dummy_S
   rate = 0
21. EX_M_5aop_e: (nothing) => dummy_S
   rate = 0
22. EX_M_3moxtyr_e: (nothing) => dummy_S
   rate = 0
23. EX_acnam_e: (nothing) => dummy_S
   rate = 0
24. EX_pydam_e: (nothing) => dummy_S
   rate = 0
25. EX_hco3_e: (nothing) => dummy_S
   rate = 0
26. EX_h2o_e: (nothing) => dummy_S
   rate = 0
27. EX_ala__L_e: (nothing) => dummy_S
   rate = 0
28. EX_dopa_e: (nothing) => dummy_S
   rate = 0
29. EX_gln__L_e: (nothing) => dummy_S
   rate = 0
30. EX_camp_e: (nothing) => dummy_S
   rate = 0
31. EX_dhdascb_e: (nothing) => dummy_S
   rate = 0
32. EX_gthox_e: (nothing) => dummy_S
   rate = 0
33. EX_ascb__L_e: (nothing) => dummy_S
   rate = 0
34. EX_leuktrA4_e: (nothing) => dummy_S
   rate = 0
35. EX_cys__L_e: (nothing) => dummy_S
   rate = 0
36. EX_pyr_e: (nothing) => dummy_S
   rate = 0
37. EX_pydxn_e: (nothing) => dummy_S
   rate = 0
38. EX_co_e: (nothing) => dummy_S
   rate = 0
39. EX_h_e: (nothing) => dummy_S
   rate = 0
40. EX_orot_e: (nothing) => dummy_S
   rate = 0
41. EX_acald_e: (nothing) => dummy_S
   rate = 0
42. EX_ade_e: (nothing) => dummy_S
   rate = 0
43. EX_M_4pyrdx_e: (nothing) => dummy_S
   rate = 0
44. EX_arg__L_e: (nothing) => dummy_S
   rate = 0
45. EX_etha_e: (nothing) => dummy_S
   rate = 0
46. EX_adrnl_e: (nothing) => dummy_S
   rate = 0
47. EX_hcys__L_e: (nothing) => dummy_S
   rate = 0
48. EX_nrpphr_e: (nothing) => dummy_S
   rate = 0
49. EX_bilglcur_e: (nothing) => dummy_S
   rate = 0
50. EX_pi_e: (nothing) => dummy_S
   rate = 0
51. EX_leuktrB4_e: (nothing) => dummy_S
   rate = 0
52. EX_man_e: (nothing) => dummy_S
   rate = 0
53. EX_glc__D_e: (nothing) => dummy_S
   rate = 0
54. EX_uri_e: (nothing) => dummy_S
   rate = 0
55. EX_gam_e: (nothing) => dummy_S
   rate = 0
56. EX_nh4_e: (nothing) => dummy_S
   rate = 0
57. EX_fru_e: (nothing) => dummy_S
   rate = 0
58. EX_thm_e: (nothing) => dummy_S
   rate = 0
59. EX_normete__L_e: (nothing) => dummy_S
   rate = 0
60. EX_hxan_e: (nothing) => dummy_S
   rate = 0
61. EX_adn_e: (nothing) => dummy_S
   rate = 0
62. EX_h2o2_e: (nothing) => dummy_S
   rate = 0
63. EX_gal_e: (nothing) => dummy_S
   rate = 0
64. EX_mal__L_e: (nothing) => dummy_S
   rate = 0
65. EX_k_e: (nothing) => dummy_S
   rate = 0
66. EX_hdca_e: (nothing) => dummy_S
   rate = 0
67. EX_nac_e: (nothing) => dummy_S
   rate = 0
68. EX_ac_e: (nothing) => dummy_S
   rate = 0
69. EX_ncam_e: (nothing) => dummy_S
   rate = 0
70. EX_lac__D_e: (nothing) => dummy_S
   rate = 0
71. EX_co2_e: (nothing) => dummy_S
   rate = 0
72. EX_gly_e: (nothing) => dummy_S
   rate = 0
73. EX_pydx_e: (nothing) => dummy_S
   rate = 0
74. EX_spmd_e: (nothing) => dummy_S
   rate = 0
75. EX_lac__L_e: (nothing) => dummy_S
   rate = 0
76. EX_o2_e: (nothing) => dummy_S
   rate = 0

Rules and equations
- pEX_met__L_e = EX_met__L_e
- pEX_fum_e = EX_fum_e
- pEX_lnlc_e = EX_lnlc_e
- pEX_ribflv_e = EX_ribflv_e
- pEX_M_35cgmp_e = EX_M_35cgmp_e
- pEX_chol_e = EX_chol_e
- pEX_glyc_e = EX_glyc_e
- pEX_mepi_e = EX_mepi_e
- pEX_thmmp_e = EX_thmmp_e
- pEX_na1_e = EX_na1_e
- pEX_cl_e = EX_cl_e
- pEX_ins_e = EX_ins_e
- pEX_urea_e = EX_urea_e
- pEX_fe2_e = EX_fe2_e
- pEX_ocdcea_e = EX_ocdcea_e
- pEX_ptrc_e = EX_ptrc_e
- pEX_ca2_e = EX_ca2_e
- pEX_gluala_e = EX_gluala_e
- pEX_phe__L_e = EX_phe__L_e
- pEX_sprm_e = EX_sprm_e
- pEX_M_5aop_e = EX_M_5aop_e
- pEX_M_3moxtyr_e = EX_M_3moxtyr_e
- pEX_acnam_e = EX_acnam_e
- pEX_pydam_e = EX_pydam_e
- pEX_hco3_e = EX_hco3_e
- pEX_h2o_e = EX_h2o_e
- pEX_ala__L_e = EX_ala__L_e
- pEX_dopa_e = EX_dopa_e
- pEX_gln__L_e = EX_gln__L_e
- pEX_camp_e = EX_camp_e
- pEX_dhdascb_e = EX_dhdascb_e
- pEX_gthox_e = EX_gthox_e
- pEX_ascb__L_e = EX_ascb__L_e
- pEX_leuktrA4_e = EX_leuktrA4_e
- pEX_cys__L_e = EX_cys__L_e
- pEX_pyr_e = EX_pyr_e
- pEX_pydxn_e = EX_pydxn_e
- pEX_co_e = EX_co_e
- pEX_h_e = EX_h_e
- pEX_orot_e = EX_orot_e
- pEX_acald_e = EX_acald_e
- pEX_ade_e = EX_ade_e
- pEX_M_4pyrdx_e = EX_M_4pyrdx_e
- pEX_arg__L_e = EX_arg__L_e
- pEX_etha_e = EX_etha_e
- pEX_adrnl_e = EX_adrnl_e
- pEX_hcys__L_e = EX_hcys__L_e
- pEX_nrpphr_e = EX_nrpphr_e
- pEX_bilglcur_e = EX_bilglcur_e
- pEX_pi_e = EX_pi_e
- pEX_leuktrB4_e = EX_leuktrB4_e
- pEX_man_e = EX_man_e
- pEX_glc__D_e = EX_glc__D_e
- pEX_uri_e = EX_uri_e
- pEX_gam_e = EX_gam_e
- pEX_nh4_e = EX_nh4_e
- pEX_fru_e = EX_fru_e
- pEX_thm_e = EX_thm_e
- pEX_normete__L_e = EX_normete__L_e
- pEX_hxan_e = EX_hxan_e
- pEX_adn_e = EX_adn_e
- pEX_h2o2_e = EX_h2o2_e
- pEX_gal_e = EX_gal_e
- pEX_mal__L_e = EX_mal__L_e
- pEX_k_e = EX_k_e
- pEX_hdca_e = EX_hdca_e
- pEX_nac_e = EX_nac_e
- pEX_ac_e = EX_ac_e
- pEX_ncam_e = EX_ncam_e
- pEX_lac__D_e = EX_lac__D_e
- pEX_co2_e = EX_co2_e
- pEX_gly_e = EX_gly_e
- pEX_pydx_e = EX_pydx_e
- pEX_spmd_e = EX_spmd_e
- pEX_lac__L_e = EX_lac__L_e
- pEX_o2_e = EX_o2_e

Parameters
dt = 0.1 3600*second; lb_EX_met__L_e = -0.01 10^-3 mole 3600*second^-1; ub_EX_met__L_e = 0 10^-3 mole 3600*second^-1; lb_EX_fum_e = -0.25 10^-3 mole 3600*second^-1; ub_EX_fum_e = 0.5 10^-3 mole 3600*second^-1; lb_EX_lnlc_e = -0.006 10^-3 mole 3600*second^-1; ub_EX_lnlc_e = 0 10^-3 mole 3600*second^-1; lb_EX_ribflv_e = -10 10^-3 mole 3600*second^-1; ub_EX_ribflv_e = 10 10^-3 mole 3600*second^-1; lb_EX_M_35cgmp_e = 0 10^-3 mole 3600*second^-1; ub_EX_M_35cgmp_e = 0.024 10^-3 mole 3600*second^-1; lb_EX_chol_e = -0.012 10^-3 mole 3600*second^-1
ub_EX_chol_e = 0 10^-3 mole 3600*second^-1; lb_EX_glyc_e = -0.012 10^-3 mole 3600*second^-1; ub_EX_glyc_e = 0 10^-3 mole 3600*second^-1; lb_EX_mepi_e = 0 10^-3 mole 3600*second^-1; ub_EX_mepi_e = 0.0378 10^-3 mole 3600*second^-1; lb_EX_thmmp_e = 0 10^-3 mole 3600*second^-1; ub_EX_thmmp_e = 6e-05 10^-3 mole 3600*second^-1; lb_EX_na1_e = -10 10^-3 mole 3600*second^-1; ub_EX_na1_e = 10 10^-3 mole 3600*second^-1; lb_EX_cl_e = -10 10^-3 mole 3600*second^-1; ub_EX_cl_e = 10 10^-3 mole 3600*second^-1; lb_EX_ins_e = 0 10^-3 mole 3600*second^-1
ub_EX_ins_e = 0.024 10^-3 mole 3600*second^-1; lb_EX_urea_e = 0 10^-3 mole 3600*second^-1; ub_EX_urea_e = 0.1152 10^-3 mole 3600*second^-1; lb_EX_fe2_e = -10 10^-3 mole 3600*second^-1; ub_EX_fe2_e = 10 10^-3 mole 3600*second^-1; lb_EX_ocdcea_e = -0.006 10^-3 mole 3600*second^-1; ub_EX_ocdcea_e = 0 10^-3 mole 3600*second^-1; lb_EX_ptrc_e = 0 10^-3 mole 3600*second^-1; ub_EX_ptrc_e = 0.1152 10^-3 mole 3600*second^-1; lb_EX_ca2_e = -10 10^-3 mole 3600*second^-1; ub_EX_ca2_e = 10 10^-3 mole 3600*second^-1; lb_EX_gluala_e = -0.08 10^-3 mole 3600*second^-1
ub_EX_gluala_e = 0 10^-3 mole 3600*second^-1; lb_EX_phe__L_e = -10 10^-3 mole 3600*second^-1; ub_EX_phe__L_e = 10 10^-3 mole 3600*second^-1; lb_EX_sprm_e = 0 10^-3 mole 3600*second^-1; ub_EX_sprm_e = 0.0400001 10^-3 mole 3600*second^-1; lb_EX_M_5aop_e = -0.02 10^-3 mole 3600*second^-1; ub_EX_M_5aop_e = 0 10^-3 mole 3600*second^-1; lb_EX_M_3moxtyr_e = 0 10^-3 mole 3600*second^-1; ub_EX_M_3moxtyr_e = 0.0324 10^-3 mole 3600*second^-1; lb_EX_acnam_e = -3.74e-05 10^-3 mole 3600*second^-1; ub_EX_acnam_e = 0 10^-3 mole 3600*second^-1; lb_EX_pydam_e = -0.0001 10^-3 mole 3600*second^-1
ub_EX_pydam_e = 0 10^-3 mole 3600*second^-1; lb_EX_hco3_e = -0.0825 10^-3 mole 3600*second^-1; ub_EX_hco3_e = 5.87112 10^-3 mole 3600*second^-1; lb_EX_h2o_e = -6.4568 10^-3 mole 3600*second^-1; ub_EX_h2o_e = 10 10^-3 mole 3600*second^-1; lb_EX_ala__L_e = 0 10^-3 mole 3600*second^-1; ub_EX_ala__L_e = 0.08 10^-3 mole 3600*second^-1; lb_EX_dopa_e = -0.0324 10^-3 mole 3600*second^-1; ub_EX_dopa_e = 0 10^-3 mole 3600*second^-1; lb_EX_gln__L_e = -10 10^-3 mole 3600*second^-1; ub_EX_gln__L_e = 10 10^-3 mole 3600*second^-1; lb_EX_camp_e = 0 10^-3 mole 3600*second^-1
ub_EX_camp_e = 0.024 10^-3 mole 3600*second^-1; lb_EX_dhdascb_e = -0.1111 10^-3 mole 3600*second^-1; ub_EX_dhdascb_e = 0 10^-3 mole 3600*second^-1; lb_EX_gthox_e = 0 10^-3 mole 3600*second^-1; ub_EX_gthox_e = 0.04 10^-3 mole 3600*second^-1; lb_EX_ascb__L_e = 0 10^-3 mole 3600*second^-1; ub_EX_ascb__L_e = 0.1111 10^-3 mole 3600*second^-1; lb_EX_leuktrA4_e = -2.4e-06 10^-3 mole 3600*second^-1; ub_EX_leuktrA4_e = 0 10^-3 mole 3600*second^-1; lb_EX_cys__L_e = -0.08 10^-3 mole 3600*second^-1; ub_EX_cys__L_e = 0 10^-3 mole 3600*second^-1; lb_EX_pyr_e = 0 10^-3 mole 3600*second^-1
ub_EX_pyr_e = 3.6756 10^-3 mole 3600*second^-1; lb_EX_pydxn_e = -0.000128 10^-3 mole 3600*second^-1; ub_EX_pydxn_e = 0.000255 10^-3 mole 3600*second^-1; lb_EX_co_e = 0 10^-3 mole 3600*second^-1; ub_EX_co_e = 0.0025 10^-3 mole 3600*second^-1; lb_EX_h_e = -0.90045 10^-3 mole 3600*second^-1; ub_EX_h_e = 10 10^-3 mole 3600*second^-1; lb_EX_orot_e = -0.01 10^-3 mole 3600*second^-1; ub_EX_orot_e = 0 10^-3 mole 3600*second^-1; lb_EX_acald_e = -10 10^-3 mole 3600*second^-1; ub_EX_acald_e = 10 10^-3 mole 3600*second^-1; lb_EX_ade_e = -0.014 10^-3 mole 3600*second^-1
ub_EX_ade_e = 0.01 10^-3 mole 3600*second^-1; lb_EX_M_4pyrdx_e = 0 10^-3 mole 3600*second^-1; ub_EX_M_4pyrdx_e = 0.000383 10^-3 mole 3600*second^-1; lb_EX_arg__L_e = -0.1152 10^-3 mole 3600*second^-1; ub_EX_arg__L_e = 0 10^-3 mole 3600*second^-1; lb_EX_etha_e = -0.012 10^-3 mole 3600*second^-1; ub_EX_etha_e = 0 10^-3 mole 3600*second^-1; lb_EX_adrnl_e = -0.0378 10^-3 mole 3600*second^-1; ub_EX_adrnl_e = 0 10^-3 mole 3600*second^-1; lb_EX_hcys__L_e = 0 10^-3 mole 3600*second^-1; ub_EX_hcys__L_e = 0.01 10^-3 mole 3600*second^-1; lb_EX_nrpphr_e = -0.0288 10^-3 mole 3600*second^-1
ub_EX_nrpphr_e = 0 10^-3 mole 3600*second^-1; lb_EX_bilglcur_e = 0 10^-3 mole 3600*second^-1; ub_EX_bilglcur_e = 0.0025 10^-3 mole 3600*second^-1; lb_EX_pi_e = -1.3047 10^-3 mole 3600*second^-1; ub_EX_pi_e = 0 10^-3 mole 3600*second^-1; lb_EX_leuktrB4_e = 0 10^-3 mole 3600*second^-1; ub_EX_leuktrB4_e = 2.4e-06 10^-3 mole 3600*second^-1; lb_EX_man_e = -0.01 10^-3 mole 3600*second^-1; ub_EX_man_e = 0 10^-3 mole 3600*second^-1; lb_EX_glc__D_e = -1.12 10^-3 mole 3600*second^-1; ub_EX_glc__D_e = 0 10^-3 mole 3600*second^-1; lb_EX_uri_e = 0 10^-3 mole 3600*second^-1
ub_EX_uri_e = 0.01 10^-3 mole 3600*second^-1; lb_EX_gam_e = -1e-05 10^-3 mole 3600*second^-1; ub_EX_gam_e = 0 10^-3 mole 3600*second^-1; lb_EX_nh4_e = -0.001 10^-3 mole 3600*second^-1; ub_EX_nh4_e = 0.0341474 10^-3 mole 3600*second^-1; lb_EX_fru_e = -0.0075 10^-3 mole 3600*second^-1; ub_EX_fru_e = 1.12 10^-3 mole 3600*second^-1; lb_EX_thm_e = -6e-05 10^-3 mole 3600*second^-1; ub_EX_thm_e = 0 10^-3 mole 3600*second^-1; lb_EX_normete__L_e = 0 10^-3 mole 3600*second^-1; ub_EX_normete__L_e = 0.0288 10^-3 mole 3600*second^-1; lb_EX_hxan_e = 0 10^-3 mole 3600*second^-1
ub_EX_hxan_e = 0.024 10^-3 mole 3600*second^-1; lb_EX_adn_e = -0.01 10^-3 mole 3600*second^-1; ub_EX_adn_e = 0.014 10^-3 mole 3600*second^-1; lb_EX_h2o2_e = -10 10^-3 mole 3600*second^-1; ub_EX_h2o2_e = 0.000611 10^-3 mole 3600*second^-1; lb_EX_gal_e = -0.3169 10^-3 mole 3600*second^-1; ub_EX_gal_e = 0 10^-3 mole 3600*second^-1; lb_EX_mal__L_e = -0.5 10^-3 mole 3600*second^-1; ub_EX_mal__L_e = 0.25 10^-3 mole 3600*second^-1; lb_EX_k_e = -10 10^-3 mole 3600*second^-1; ub_EX_k_e = 10 10^-3 mole 3600*second^-1; lb_EX_hdca_e = -0.012 10^-3 mole 3600*second^-1
ub_EX_hdca_e = 0 10^-3 mole 3600*second^-1; lb_EX_nac_e = -0.001 10^-3 mole 3600*second^-1; ub_EX_nac_e = 0 10^-3 mole 3600*second^-1; lb_EX_ac_e = 0 10^-3 mole 3600*second^-1; ub_EX_ac_e = 3.74e-05 10^-3 mole 3600*second^-1; lb_EX_ncam_e = 0 10^-3 mole 3600*second^-1; ub_EX_ncam_e = 0.001 10^-3 mole 3600*second^-1; lb_EX_lac__D_e = 0 10^-3 mole 3600*second^-1; ub_EX_lac__D_e = 1.46778 10^-3 mole 3600*second^-1; lb_EX_co2_e = -5.87112 10^-3 mole 3600*second^-1; ub_EX_co2_e = 5.33854 10^-3 mole 3600*second^-1; lb_EX_gly_e = -0.08 10^-3 mole 3600*second^-1
ub_EX_gly_e = 0 10^-3 mole 3600*second^-1; lb_EX_pydx_e = -0.000155 10^-3 mole 3600*second^-1; ub_EX_pydx_e = 0.000228 10^-3 mole 3600*second^-1; lb_EX_spmd_e = 0 10^-3 mole 3600*second^-1; ub_EX_spmd_e = 0.08 10^-3 mole 3600*second^-1; lb_EX_lac__L_e = 0 10^-3 mole 3600*second^-1; ub_EX_lac__L_e = 3.67559 10^-3 mole 3600*second^-1; lb_EX_o2_e = -0.094361 10^-3 mole 3600*second^-1; ub_EX_o2_e = 5.00008 10^-3 mole 3600*second^-1

This is rbc (TOP) (SBML model, repository matthiaskoenig/sbmlutils).



E.coli core DFBA model
Model version: 2
TOP model
Main comp DFBA model by combining fba, update and bounds model with additional kinetics in the top model.
Description
This is a metabolism model of Homo sapiens in SBML format.
The content of this model has been carefully created in a manual research effort. This file has been exported from the software COBRApy and further processed with the JSBML-based ModelPolisher application.
Copyright © 2016 The Regents of the University of California.
Redistribution and use of any part of this model from BiGG Models knowledge-base, with or without modification, are permitted provided that the following conditions are met:
Redistributions of this SBML file must retain the above copyright notice, this list of conditions and the following disclaimer.
Redistributions in a different form must reproduce the above copyright notice, this list of conditions and the following disclaimer in the documentation and/or other materials provided with the distribution.
For specific licensing terms about this particular model and regulations of commercial use, see this model in BiGG Models knowledge-base.
References When using content from BiGG Models knowledge-base in your research works, please cite
King ZA, Lu JS, Dräger A, Miller PC, Federowicz S, Lerman JA, Ebrahim A, Palsson BO, and Lewis NE. (2015). BiGG Models: A platform for integrating, standardizing, and sharing genome-scale models. Nucl Acids Res. doi:10.1093/nar/gkv1049